purmorphamine
Mus musculus, Comparative Toxicogenomics Database, MeSH C470893

Interactions in context:
- purmorphamine inhibits the reaction [nonylphenol results in decreased expression of GLI1 protein] (PMID 39111523)
- purmorphamine inhibits the reaction [nonylphenol results in decreased expression of MKI67 protein] (PMID 39111523)
- purmorphamine inhibits the reaction [nonylphenol results in decreased expression of SHH protein] (PMID 39111523)
- purmorphamine inhibits the reaction [nonylphenol results in decreased expression of SMO protein] (PMID 39111523)

Effects on cell and tissue processes:
- purmorphamine inhibits the reaction [tert-butylphenyl diphenyl phosphate results in decreased cartilage development involved in endochondral bone morphogenesis], in Limb Buds (PMID 32976586)
- purmorphamine inhibits the reaction [tert-butylphenyl diphenyl phosphate results in decreased cartilage morphogenesis], in Limb Buds (PMID 32976586)
- purmorphamine inhibits the reaction [tert-butylphenyl diphenyl phosphate results in decreased endochondral ossification], in Limb Buds (PMID 32976586)
- purmorphamine inhibits the reaction [nonylphenol results in decreased neural precursor cell proliferation], in Embryo, Mammalian, Neural Stem Cells, Cell Line, Transformed (PMID 39111523)
- purmorphamine inhibits the reaction [[nonylphenol results in decreased neural precursor cell proliferation] which results in decreased expression of MKI67 protein], in Embryo, Mammalian, Neural Stem Cells, Cell Line, Transformed (PMID 39111523)
